MNXR182977: [Protein]-L-serine epimerase

Reaction: [Protein]-L-serine = omega-Agatoxin IVB
Mass and charge balanced.
Compounds:
- [Protein]-L-serine (MNXM728744; seedM:cpd19051), C4H6N2O3*2, charge 0, SMILES [*]NC(=O)[C@H](CO)NC([*])=O
- omega-Agatoxin IVB (MNXM737053; keggC:C06396), C4H6N2O3*2, charge 0, SMILES [*]NC(=O)[C@@H](CO)NC([*])=O

The same reaction in each source database:
- ModelSEED rxn39488 ([Protein]-L-serine epimerase): [Protein]-L-serine = [Protein]-D-serine
